L-lysine biosynthesis via DAP pathway in Haemophilus influenzae (strain 86-028NP)

Class: Amino-acid biosynthesis

Sub-pathway: (S)-tetrahydrodipicolinate from L-aspartate
Step 3 of 4: 4-hydroxy-tetrahydrodipicolinate synthase, gene dapA (NTHI0362), UniProt Q4QNT3, EC 4.3.3.7
  L-aspartate 4-semialdehyde + pyruvate = (2S,4S)-4-hydroxy-2,3,4,5-tetrahydrodipicolinate + H2O + H(+) [RHEA:34171]
  Location: Cytoplasm
  Evidence for the pathway: by sequence model
Step 4 of 4: 4-hydroxy-tetrahydrodipicolinate reductase, gene dapB (NTHI1621), UniProt Q4QKM7, EC 1.17.1.8
  (S)-2,3,4,5-tetrahydrodipicolinate + NAD(+) + H2O = (2S,4S)-4-hydroxy-2,3,4,5-tetrahydrodipicolinate + NADH + H(+) [RHEA:35323]
  (S)-2,3,4,5-tetrahydrodipicolinate + NADP(+) + H2O = (2S,4S)-4-hydroxy-2,3,4,5-tetrahydrodipicolinate + NADPH + H(+) [RHEA:35331]
  Location: Cytoplasm
  Evidence for the pathway: by sequence model

Sub-pathway: LL-2,6-diaminopimelate from (S)-tetrahydrodipicolinate (succinylase route)
Step 1 of 3: 2,3,4,5-tetrahydropyridine-2,6-dicarboxylate N-succinyltransferase, gene dapD (NTHI1406), UniProt Q4QL69, EC 2.3.1.117
  (S)-2,3,4,5-tetrahydrodipicolinate + succinyl-CoA + H2O = (S)-2-succinylamino-6-oxoheptanedioate + CoA [RHEA:17325]
  Location: Cytoplasm
  Evidence for the pathway: by sequence model
Step 3 of 3: Succinyl-diaminopimelate desuccinylase, gene dapE (NTHI0182), UniProt Q4QP83, EC 3.5.1.18
  N-succinyl-(2S,6S)-2,6-diaminopimelate + H2O = (2S,6S)-2,6-diaminopimelate + succinate [RHEA:22608]
  Cofactors: Zn(2+), Co(2+)
  Function: Catalyzes the hydrolysis of N-succinyl-L,L-diaminopimelic acid (SDAP), forming succinate and LL-2,6-diaminopimelate (DAP), an intermediate involved in the bacterial biosynthesis of lysine and meso-diaminopimelic acid, an essential component of bacterial cell walls.
  Evidence for the pathway: by sequence model

Sub-pathway: DL-2,6-diaminopimelate from LL-2,6-diaminopimelate
Step 1 of 1: Diaminopimelate epimerase, gene dapF (NTHI0906), UniProt Q4QME8, EC 5.1.1.7
  (2S,6S)-2,6-diaminopimelate = meso-2,6-diaminopimelate [RHEA:15393]
  Location: Cytoplasm
  Function: Catalyzes the stereoinversion of LL-2,6-diaminopimelate (L,L-DAP) to meso-diaminopimelate (meso-DAP), a precursor of L-lysine and an essential component of the bacterial peptidoglycan.
  Evidence for the pathway: by sequence model
